Organism: Methanocella arvoryzae (strain DSM 22066 / NBRC 105507 / MRE50)

Member: Digeranylgeranylglycerophospholipid reductase, gene UNCMA_10520, UniProt Q0W349, EC 1.3.7.11
  a 2,3-bis-O-(geranylgeranyl)-sn-glycerol 1-phospholipid + 8 reduced 2[4Fe-4S]-[ferredoxin] + 16 H(+) => a 2,3-bis-O-phytanyl-sn-glycerol 1-phospholipid + 8 oxidized 2[4Fe-4S]-[ferredoxin] [RHEA:54324]
  2,3-bis-O-(geranylgeranyl)-sn-glycerol 1-phosphate + 8 reduced 2[4Fe-4S]-[ferredoxin] + 16 H(+) => 2,3-bis-O-(phytanyl)-sn-glycerol 1-phosphate + 8 oxidized 2[4Fe-4S]-[ferredoxin] [RHEA:36159]
  a 2,3-bis-O-(geranylgeranyl)-sn-glycerol 1-phospholipid + 8 AH2 => a 2,3-bis-O-phytanyl-sn-glycerol 1-phospholipid + 8 A [RHEA:64376]
  CDP-2,3-bis-O-(geranylgeranyl)-sn-glycerol + 8 AH2 => CDP-2,3-bis-O-(phytanyl)-sn-glycerol + 8 A [RHEA:84207]
  archaetidylserine + 8 AH2 => 2,3-bis-O-phytanyl-sn-glycero-3-phospho-L-serine + 8 A [RHEA:84215]
  Cofactors: FAD
  Function: Is involved in the reduction of 2,3-digeranylgeranylglycerophospholipids (unsaturated archaeols) into 2,3-diphytanylglycerophospholipids (saturated archaeols) in the biosynthesis of archaeal membrane lipids. Catalyzes the formation of archaetidic acid (2,3-di-O-phytanyl-sn-glyceryl phosphate) from 2,3-di-O-geranylgeranylglyceryl phosphate (DGGGP) via the hydrogenation of each double bond of the isoprenoid chains. Is also probably able to reduce double bonds of geranyl groups in CDP-2,3-bis-O-(geranylgeranyl)-sn-glycerol and archaetidylserine, thus acting at various stages in the biosynthesis of archaeal membrane lipids.
  Evidence for the pathway: by sequence model
Member: Geranylgeranylglyceryl phosphate synthase, gene UNCMA_21970, UniProt Q0W6K5, EC 2.5.1.41
  sn-glycerol 1-phosphate + (2E,6E,10E)-geranylgeranyl diphosphate = sn-3-O-(geranylgeranyl)glycerol 1-phosphate + diphosphate [RHEA:23404]
  Cofactors: Mg(2+)
  Location: Cytoplasm
  Evidence for the pathway: by sequence model
Member: CDP-archaeol synthase, gene carS (UNCMA_22430), UniProt Q0W6Q1, EC 2.7.7.67
  2,3-bis-O-(geranylgeranyl)-sn-glycerol 1-phosphate + CTP + H(+) = CDP-2,3-bis-O-(geranylgeranyl)-sn-glycerol + diphosphate [RHEA:25690]
  Cofactors: Mg(2+)
  Location: Cell membrane; Multi-pass membrane protein
  Evidence for the pathway: by sequence model
Member: Glycerol-1-phosphate dehydrogenase [NAD(P)+], gene egsA (UNCMA_15600), UniProt Q0W4M8, EC 1.1.1.261
  sn-glycerol 1-phosphate + NAD(+) = dihydroxyacetone phosphate + NADH + H(+) [RHEA:21412]
  sn-glycerol 1-phosphate + NADP(+) = dihydroxyacetone phosphate + NADPH + H(+) [RHEA:21416]
  Cofactors: Zn(2+)
  Location: Cytoplasm
  Evidence for the pathway: by sequence model

Pathway: glycerophospholipid metabolism (membrane lipid metabolism) in Methanocella arvoryzae (strain DSM 22066 / NBRC 105507 / MRE50).
